MNXR148017: aromatic-amino-acid transaminase

Reaction: 2-oxoglutarate + an alpha amino acid = a 2-oxo acid + L-glutamate
Not balanced or not checked.
Compounds:
- 2-oxoglutarate (MNXM1368744; chebi:16810), C5H4O5, charge -2, SMILES O=C([O-])CCC(=O)C(=O)[O-]
- an alpha amino acid (MNXM735841; metacycM:Alpha-Amino-Acids), C2H4NO2*, charge 0, SMILES [*]C([NH3+])C(=O)[O-]
- a 2-oxo acid (named as in the source reaction)
- L-glutamate (MNXM741173; chebi:29985), C5H8NO4, charge -1, SMILES [NH3+][C@@H](CCC(=O)[O-])C(=O)[O-]
EC numbers: 2.6.1.57 (aromatic-amino-acid transaminase)

The same reaction in each source database:
- MetaCyc 2.6.1.57-RXN: an aromatic amino acid + 2-oxoglutarate <=> an aromatic 2-oxo-acid + L-glutamate
